One subsystem of iAF1260, a genome-scale metabolic model of Escherichia coli str. K-12 substr. MG1655: 247 reactions and 4 genes (part 1 of 2).

- L-alanine-D-glutamate-meso-2,6-diaminoheptanedioate [extracellular space] <=> L-alanine-D-glutamate-meso-2,6-diaminoheptanedioate [periplasm]. LalaDgluMdap (tripeptide) transport via diffusion (extracellular to periplasm), encoded by ompF [b0929] or ompN [b1377] or ompC [b2215] or phoE [b0241]. MetaNetX MNXR94971.
- 3 UMP [extracellular space] <=> 3 UMP [periplasm]. 3UMP transport via diffusion (extracellular to periplasm), encoded by phoE [b0241] or ompC [b2215] or ompN [b1377] or ompF [b0929]. MetaNetX MNXR94983.
- 4-Hydroxyphenylacetaldehyde [extracellular space] <=> 4-Hydroxyphenylacetaldehyde [periplasm]. 4-hydroxyphenylacetaldehyde transport via diffusion (extracellular to periplasm), encoded by ompC [b2215] or ompN [b1377] or phoE [b0241] or ompF [b0929]. MetaNetX MNXR95017.
- (R)-Propane-1,2-diol [extracellular space] <=> (R)-Propane-1,2-diol [periplasm]. (R)-Propane-1,2-diol transport via diffusion (extracellular to periplasm), encoded by ompF [b0929] or ompN [b1377] or ompC [b2215] or phoE [b0241]. MetaNetX MNXR94683.
- (S)-Propane-1,2-diol [extracellular space] <=> (S)-Propane-1,2-diol [periplasm]. (S)-Propane-1,2-diol transport via diffusion (extracellular to periplasm), encoded by ompF [b0929] or ompN [b1377] or ompC [b2215] or phoE [b0241]. MetaNetX MNXR94684.
- 2',3'-Cyclic AMP [extracellular space] <=> 2',3'-Cyclic AMP [periplasm]. 23cAMP transport via diffusion (extracellular to periplasm), encoded by ompC [b2215] or ompN [b1377] or phoE [b0241] or ompF [b0929]. MetaNetX MNXR94718.
- 2',3'-Cyclic CMP [extracellular space] <=> 2',3'-Cyclic CMP [periplasm]. 23cCMP transport via diffusion (extracellular to periplasm), encoded by ompF [b0929] or phoE [b0241] or ompN [b1377] or ompC [b2215]. MetaNetX MNXR94720.
- 2',3'-Cyclic GMP [extracellular space] <=> 2',3'-Cyclic GMP [periplasm]. 23cGMP transport via diffusion (extracellular to periplasm), encoded by phoE [b0241] or ompC [b2215] or ompN [b1377] or ompF [b0929]. MetaNetX MNXR94721.
- 2',3'-Cyclic UMP [extracellular space] <=> 2',3'-Cyclic UMP [periplasm]. 23cUMP transport via diffusion (extracellular to periplasm), encoded by ompF [b0929] or ompN [b1377] or ompC [b2215] or phoE [b0241]. MetaNetX MNXR94726.
- 2,3-diaminopropionate [extracellular space] <=> 2,3-diaminopropionate [periplasm]. 2,3-diaminopropionate transport via diffusion, encoded by ompF [b0929] or ompN [b1377] or ompC [b2215] or phoE [b0241]. MetaNetX MNXR94728.
- L-alanine-D-glutamate-meso-2,6-diaminoheptanedioate-D-alanine [extracellular space] <=> L-alanine-D-glutamate-meso-2,6-diaminoheptanedioate-D-alanine [periplasm]. LalaDgluMdapDala (pentapeptide) transport via diffusion (extracellular to periplasm), encoded by ompN [b1377] or ompC [b2215] or phoE [b0241] or ompF [b0929]. MetaNetX MNXR95051.
- 5-Dehydro-D-gluconate [extracellular space] <=> 5-Dehydro-D-gluconate [periplasm]. 5-Dehydro-D-gluconate transport via diffusion (extracellular to periplasm), encoded by ompF [b0929] or phoE [b0241] or ompN [b1377] or ompC [b2215]. MetaNetX MNXR95067.
- Meso-2,6-Diaminoheptanedioate [extracellular space] <=> Meso-2,6-Diaminoheptanedioate [periplasm]. Meso-2,6-Diaminoheptanedioate transport via diffusion (extracellular to periplasm), encoded by phoE [b0241] or ompC [b2215] or ompN [b1377] or ompF [b0929]. MetaNetX MNXR94741.
- N-Acetyl-D-glucosamine 1-phosphate [extracellular space] <=> N-Acetyl-D-glucosamine 1-phosphate [periplasm]. N-acetyl-D-glucosamine 1-phosphate transport via diffusion (extracellular to periplasm), encoded by ompF [b0929] or ompC [b2215] or ompN [b1377] or phoE [b0241]. MetaNetX MNXR95246.
- N-Acetyl-D-glucosamine [extracellular space] <=> N-Acetyl-D-glucosamine [periplasm]. N-Acetyl-D-glucosamine transport via diffusion (extracellular to periplasm), encoded by ompF [b0929] or phoE [b0241] or ompC [b2215] or ompN [b1377]. MetaNetX MNXR95252.
- 4-Aminobutanoate [extracellular space] <=> 4-Aminobutanoate [periplasm]. 4-aminobutyrate transport via diffusion (extracellular to periplasm), encoded by ompF [b0929] or phoE [b0241] or ompN [b1377] or ompC [b2215]. Rhea 35035, 35036; MetaNetX MNXR94993.
- Acetoacetate [extracellular space] <=> Acetoacetate [periplasm]. Acetoacetate transport via diffusion (extracellular to periplasm), encoded by phoE [b0241] or ompC [b2215] or ompN [b1377] or ompF [b0929]. Rhea 29753, 29752; MetaNetX MNXR95208.
- N-Acetyl-D-mannosamine [extracellular space] <=> N-Acetyl-D-mannosamine [periplasm]. N-acetyl-D-mannosamine transport via diffusion (extracellular to periplasm), encoded by ompF [b0929] or ompC [b2215] or ompN [b1377] or phoE [b0241]. MetaNetX MNXR95277.
- N-Acetylmuramate [extracellular space] => N-Acetylmuramate [periplasm]. N-acetylmuramate transport via diffusion (extracellular to periplasm), encoded by ompF [b0929] or ompC [b2215] or ompN [b1377] or phoE [b0241]. MetaNetX MNXR95279.
- Acetaldehyde [extracellular space] <=> Acetaldehyde [periplasm]. Acetaldehyde transport via diffusion (extracellular to periplasm), encoded by ompF [b0929] or phoE [b0241] or ompC [b2215] or ompN [b1377]. MetaNetX MNXR95212.
- N-Acetyl-D-galactosamine 1-phosphate [extracellular space] <=> N-Acetyl-D-galactosamine 1-phosphate [periplasm]. N-acetyl-D-galactosamine 1-phosphate transport via diffusion (extracellular to periplasm), encoded by ompF [b0929] or ompN [b1377] or ompC [b2215] or phoE [b0241]. MetaNetX MNXR95234.
- N-Acetyl-D-galactosamine [extracellular space] <=> N-Acetyl-D-galactosamine [periplasm]. N-acetyl-D-galactosamine transport via diffusion (extracellular to periplasm), encoded by ompN [b1377] or ompC [b2215] or phoE [b0241] or ompF [b0929]. MetaNetX MNXR95244.
- O-Acetyl-L-serine [extracellular space] <=> O-Acetyl-L-serine [periplasm]. O-Acetyl-L-serine transport via diffusion (extracellular to periplasm), encoded by ompF [b0929] or ompN [b1377] or ompC [b2215] or phoE [b0241]. Rhea 29659, 29660; MetaNetX MNXR95416.
- Agmatine [extracellular space] <=> Agmatine [periplasm]. Agmatine transport via diffusion (extracellular to periplasm), encoded by ompC [b2215] or ompN [b1377] or phoE [b0241] or ompF [b0929]. MetaNetX MNXR95556.
- Acetate [extracellular space] <=> Acetate [periplasm]. Acetate transport via diffusion (extracellular to periplasm), encoded by ompF [b0929] or ompN [b1377] or ompC [b2215] or phoE [b0241]. Rhea 27817, 27814; MetaNetX MNXR95431.
- Adenine [extracellular space] <=> Adenine [periplasm]. Adenine transport via diffusion (extracellular to periplasm), encoded by ompC [b2215] or ompN [b1377] or phoE [b0241] or ompF [b0929]. MetaNetX MNXR95445.
- 2-Oxoglutarate [extracellular space] <=> 2-Oxoglutarate [periplasm]. Alpha-ketoglutarate transport via diffusion (extracellular to periplasm), encoded by ompF [b0929] or ompC [b2215] or ompN [b1377] or phoE [b0241]. MetaNetX MNXR95663.
- D-Alanyl-D-alanine [extracellular space] <=> D-Alanyl-D-alanine [periplasm]. D-alanyl-D-alanine (DalaDala) transport via diffusion (extracellular to periplasm), encoded by ompC [b2215] or ompN [b1377] or phoE [b0241] or ompF [b0929]. MetaNetX MNXR95679.
- D-Allose [extracellular space] <=> D-Allose [periplasm]. Allose transport via diffusion (extracellular to periplasm), encoded by ompC [b2215] or ompN [b1377] or phoE [b0241] or ompF [b0929]. MetaNetX MNXR95776.
- L-Alanine [extracellular space] <=> L-Alanine [periplasm]. L-alanine transport via diffusion (extracellular to periplasm), encoded by ompF [b0929] or ompN [b1377] or ompC [b2215] or phoE [b0241]. MetaNetX MNXR95706.
- AMP [extracellular space] <=> AMP [periplasm]. AMP transport via diffusion (extracellular to periplasm), encoded by phoE [b0241] or ompC [b2215] or ompN [b1377] or ompF [b0929]. MetaNetX MNXR95830.
- Allantoin [extracellular space] <=> Allantoin [periplasm]. Allantoin transport via diffusion (extracellular to periplasm), encoded by ompC [b2215] or ompN [b1377] or phoE [b0241] or ompF [b0929]. MetaNetX MNXR95771.
- N-Acetyl-D-glucosamine(anhydrous)N-Acetylmuramic acid [extracellular space] <=> N-Acetyl-D-glucosamine(anhydrous)N-Acetylmuramic acid [periplasm]. GlcNAc-anhMurNAc transport via diffusion (extracellular to periplasm), encoded by ompF [b0929] or ompN [b1377] or ompC [b2215] or phoE [b0241]. MetaNetX MNXR95839.
- L-Asparagine [extracellular space] <=> L-Asparagine [periplasm]. L-asparagine transport via diffusion (extracellular to periplasm), encoded by ompF [b0929] or ompC [b2215] or ompN [b1377] or phoE [b0241]. MetaNetX MNXR96069.
- Arsenite [extracellular space] <=> Arsenite [periplasm]. Arsenite transport via diffusion (extracellular to periplasm), encoded by phoE [b0241] or ompN [b1377] or ompC [b2215] or ompF [b0929]. MetaNetX MNXR96073.
- L-Aspartate [extracellular space] <=> L-Aspartate [periplasm]. L-aspartate transport via diffusion (extracellular to periplasm), encoded by phoE [b0241] or ompN [b1377] or ompC [b2215] or ompF [b0929]. MetaNetX MNXR96107.
- L-Arabinose [extracellular space] <=> L-Arabinose [periplasm]. L-arabinose transport via diffusion (extracellular to periplasm), encoded by phoE [b0241] or ompN [b1377] or ompC [b2215] or ompF [b0929]. MetaNetX MNXR95913.
- L-Arginine [extracellular space] <=> L-Arginine [periplasm]. L-arginine transport via diffusion (extracellular to periplasm), encoded by phoE [b0241] or ompN [b1377] or ompC [b2215] or ompF [b0929]. Rhea 32145, 32143; MetaNetX MNXR95951.
- Beta-Alanine [extracellular space] <=> Beta-Alanine [periplasm]. Beta-alanine transport via diffusion (extracellular to periplasm), encoded by ompF [b0929] or ompC [b2215] or ompN [b1377] or phoE [b0241]. MetaNetX MNXR95682.
- L-Ascorbate [extracellular space] <=> L-Ascorbate [periplasm]. L-ascorbate transport via diffusion (extracellular to periplasm), encoded by phoE [b0241] or ompN [b1377] or ompC [b2215] or ompF [b0929]. MetaNetX MNXR138070.
- Butanesulfonate [extracellular space] <=> Butanesulfonate [periplasm]. Butanesulfonate transport via diffusion (extracellular to periplasm), encoded by ompF [b0929] or phoE [b0241] or ompC [b2215] or ompN [b1377]. MetaNetX MNXR96351.
- Butyrate (n-C4:0) [extracellular space] <=> Butyrate (n-C4:0) [periplasm]. Butyrate transport via diffusion (extracellular to periplasm), encoded by ompF [b0929] or ompC [b2215] or ompN [b1377] or phoE [b0241]. MetaNetX MNXR96352.
- 3,4-Dihydroxyphenylacetaldehyde [extracellular space] <=> 3,4-Dihydroxyphenylacetaldehyde [periplasm]. Dihydroxyphenylacetaldehyde transport via diffusion (extracellular to periplasm), encoded by phoE [b0241] or ompN [b1377] or ompC [b2215] or ompF [b0929]. MetaNetX MNXR94848.
- Calcium [extracellular space] <=> Calcium [periplasm]. Calcium (Ca+2) transport via diffusion (extracellular to periplasm) (EC 3.6.3.8), encoded by phoE [b0241] or ompN [b1377] or ompC [b2215] or ompF [b0929]. Rhea 29671, 29674; MetaNetX MNXR96436.
- 3 AMP [extracellular space] <=> 3 AMP [periplasm]. 3AMP transport via diffusion (extracellular to periplasm), encoded by ompF [b0929] or phoE [b0241] or ompN [b1377] or ompC [b2215]. MetaNetX MNXR94857.
- 3 CMP [extracellular space] <=> 3 CMP [periplasm]. 3CMP transport via diffusion (extracellular to periplasm), encoded by ompF [b0929] or ompC [b2215] or ompN [b1377] or phoE [b0241]. MetaNetX MNXR94861.
- Cys Gly [extracellular space] <=> Cys Gly [periplasm]. L-Cysteinylglycine transport via diffusion (extracellular to periplasm), encoded by ompF [b0929] or ompN [b1377] or ompC [b2215] or phoE [b0241]. MetaNetX MNXR96658.
- Guanosine 3 phosphate [extracellular space] <=> Guanosine 3 phosphate [periplasm]. 3GMP transport via diffusion (extracellular to periplasm), encoded by ompC [b2215] or phoE [b0241] or ompF [b0929] or ompN [b1377]. MetaNetX MNXR94868.
- Choline [extracellular space] <=> Choline [periplasm]. Choline transport via diffusion (extracellular to periplasm), encoded by phoE [b0241] or ompN [b1377] or ompC [b2215] or ompF [b0929]. Rhea 32753, 32754; MetaNetX MNXR96693.
- Cadmium [extracellular space] <=> Cadmium [periplasm]. Cadmium (Cd+2) transport via diffusion (extracellular to periplasm), encoded by phoE [b0241] or ompN [b1377] or ompC [b2215] or ompF [b0929]. Rhea 28709, 28708; MetaNetX MNXR96499.
- Citrate [extracellular space] <=> Citrate [periplasm]. Citrate transport via diffusion (extracellular to periplasm), encoded by ompF [b0929] or ompC [b2215] or ompN [b1377] or phoE [b0241]. Rhea 33184, 33186; MetaNetX MNXR96756.
- L-Carnitine [extracellular space] <=> L-Carnitine [periplasm]. L-carnitine transport via diffusion (extracellular to periplasm), encoded by ompF [b0929] or ompN [b1377] or ompC [b2215] or phoE [b0241]. Rhea 34962, 34960; MetaNetX MNXR96906.
- Chloride [extracellular space] <=> Chloride [periplasm]. Chloride (Cl-1) transport via diffusion (extracellular to periplasm), encoded by ompF [b0929] or ompN [b1377] or ompC [b2215] or phoE [b0241]. Rhea 29823, 29824; MetaNetX MNXR96797.
- Cytosine [extracellular space] <=> Cytosine [periplasm]. Cytosine transport via diffusion (extracellular to periplasm), encoded by phoE [b0241] or ompC [b2215] or ompF [b0929] or ompN [b1377]. MetaNetX MNXR96928.
- CMP [extracellular space] <=> CMP [periplasm]. CMP transport via diffusion (extracellular to periplasm), encoded by ompF [b0929] or phoE [b0241] or ompN [b1377] or ompC [b2215]. MetaNetX MNXR96806.
- CO2 [extracellular space] <=> CO2 [periplasm]. CO2 transport via diffusion (extracellular to periplasm), encoded by ompF [b0929] or ompN [b1377] or ompC [b2215] or phoE [b0241]. MetaNetX MNXR96810.
- Co2+ [extracellular space] <=> Co2+ [periplasm]. Cobalt (Co+2) transport via diffusion (extracellular to periplasm), encoded by ompN [b1377] or ompC [b2215] or phoE [b0241] or ompF [b0929]. Rhea 28579, 28580; MetaNetX MNXR96821.
- Copper [extracellular space] <=> Copper [periplasm]. Copper (Cu+2) transport via diffusion (extracellular to periplasm), encoded by ompF [b0929] or phoE [b0241] or ompN [b1377] or ompC [b2215]. Rhea 28705, 28706; MetaNetX MNXR96951.
- Cu+ [extracellular space] <=> Cu+ [periplasm]. Copper (Cu+1) transport via diffusion (extracellular to periplasm), encoded by ompF [b0929] or phoE [b0241] or ompN [b1377] or ompC [b2215]. MetaNetX MNXR96954.
- Hydrogen cyanide [extracellular space] <=> Hydrogen cyanide [periplasm]. Cyanide transport via diffusion (extracellular to periplasm), encoded by ompF [b0929] or ompN [b1377] or ompC [b2215] or phoE [b0241]. MetaNetX MNXR96957.
- Cyanate [extracellular space] <=> Cyanate [periplasm]. Cyanate transport via diffusion (extracellular to periplasm), encoded by ompF [b0929] or ompN [b1377] or ompC [b2215] or phoE [b0241]. MetaNetX MNXR96963.
- D-Cysteine [extracellular space] <=> D-Cysteine [periplasm]. D-cysteine transport via diffusion (extracellular to periplasm), encoded by ompN [b1377] or ompC [b2215] or phoE [b0241] or ompF [b0929]. MetaNetX MNXR96997.
- L-Cysteine [extracellular space] <=> L-Cysteine [periplasm]. L-cysteine transport via diffusion (extracellular to periplasm), encoded by ompF [b0929] or phoE [b0241] or ompC [b2215] or ompN [b1377]. Rhea 29655, 29656; MetaNetX MNXR97029.
- D-Alanine [extracellular space] <=> D-Alanine [periplasm]. D-Alanine transport via diffusion (extracellular to periplasm), encoded by ompF [b0929] or phoE [b0241] or ompC [b2215] or ompN [b1377]. MetaNetX MNXR95702.
- DAMP [extracellular space] <=> DAMP [periplasm]. DAMP transport via diffusion (extracellular to periplasm), encoded by ompF [b0929] or phoE [b0241] or ompC [b2215] or ompN [b1377]. MetaNetX MNXR97136.
- 1,5-Diaminopentane [extracellular space] <=> 1,5-Diaminopentane [periplasm]. 1,5-Diaminopentane transport via diffusion (extracellular to periplasm), encoded by phoE [b0241] or ompC [b2215] or ompN [b1377] or ompF [b0929]. MetaNetX MNXR97147.
- Cytidine [extracellular space] <=> Cytidine [periplasm]. Cytidine transport via diffusion (extracellular to periplasm), encoded by ompC [b2215] or ompN [b1377] or phoE [b0241] or ompF [b0929]. MetaNetX MNXR97043.
- Decanoate (n-C10:0) [extracellular space] <=> Decanoate (n-C10:0) [periplasm]. Decanoate transport via diffusion (extracellular to periplasm), encoded by phoE [b0241] or ompC [b2215] or ompN [b1377] or ompF [b0929]. MetaNetX MNXR97181.
- DCMP [extracellular space] <=> DCMP [periplasm]. DCMP transport via diffusion (extracellular to periplasm), encoded by phoE [b0241] or ompC [b2215] or ompN [b1377] or ompF [b0929]. MetaNetX MNXR97186.
- 2-Dehydro-3-deoxy-D-gluconate [extracellular space] <=> 2-Dehydro-3-deoxy-D-gluconate [periplasm]. 2-dehydro-3-deoxy-D-gluconate transport via diffusion (extracellular to periplasm), encoded by ompN [b1377] or ompC [b2215] or phoE [b0241] or ompF [b0929]. MetaNetX MNXR138208.
- DGMP [extracellular space] <=> DGMP [periplasm]. DGMP transport via diffusion (extracellular to periplasm), encoded by ompF [b0929] or ompC [b2215] or ompN [b1377] or phoE [b0241]. MetaNetX MNXR97322.
- Deoxyguanosine [extracellular space] <=> Deoxyguanosine [periplasm]. Deoxyguanosine transport via diffusion (extracellular to periplasm), encoded by ompF [b0929] or ompN [b1377] or ompC [b2215] or phoE [b0241]. MetaNetX MNXR97324.
- Dihydroxyacetone [extracellular space] <=> Dihydroxyacetone [periplasm]. Dihydroxyacetone transport via diffusion (extracellular to periplasm), encoded by ompF [b0929] or phoE [b0241] or ompC [b2215] or ompN [b1377]. MetaNetX MNXR97367.
- Dimethyl sulfoxide [extracellular space] <=> Dimethyl sulfoxide [periplasm]. Dimethyl sulfoxide transport via diffusion (extracellular to periplasm), encoded by ompC [b2215] or ompN [b1377] or ompF [b0929] or phoE [b0241]. Rhea 29700, 29701; MetaNetX MNXR97533.
- Dimethyl sulfide [extracellular space] <=> Dimethyl sulfide [periplasm]. Dimethyl sulfide transport via diffusion (extracellular to periplasm), encoded by ompF [b0929] or phoE [b0241] or ompC [b2215] or ompN [b1377]. MetaNetX MNXR97534.
- Dopamine [extracellular space] <=> Dopamine [periplasm]. Dopamine transport via diffusion (extracellular to periplasm), encoded by phoE [b0241] or ompN [b1377] or ompC [b2215] or ompF [b0929]. MetaNetX MNXR97758.
- DIMP C10H12N4O7P [extracellular space] <=> DIMP C10H12N4O7P [periplasm]. DIMP transport via diffusion (extracellular to periplasm), encoded by ompC [b2215] or phoE [b0241] or ompF [b0929] or ompN [b1377]. MetaNetX MNXR97463.
- D-Serine [extracellular space] <=> D-Serine [periplasm]. D-serine transport via diffusion (extracellular to periplasm), encoded by ompF [b0929] or phoE [b0241] or ompC [b2215] or ompN [b1377]. Rhea 29457, 29456; MetaNetX MNXR97799.
- DTMP [extracellular space] <=> DTMP [periplasm]. DTMP transport via diffusion (extracellular to periplasm), encoded by ompC [b2215] or ompN [b1377] or phoE [b0241] or ompF [b0929]. MetaNetX MNXR97806.
- Deoxyinosine [extracellular space] <=> Deoxyinosine [periplasm]. Deoxyinosine transport via diffusion (extracellular to periplasm), encoded by ompN [b1377] or ompC [b2215] or phoE [b0241] or ompF [b0929]. MetaNetX MNXR97466.
- DUMP [extracellular space] <=> DUMP [periplasm]. DUMP transport via diffusion (extracellular to periplasm), encoded by ompN [b1377] or ompC [b2215] or phoE [b0241] or ompF [b0929]. MetaNetX MNXR97813.
- D-Lactate [extracellular space] <=> D-Lactate [periplasm]. D-lactate transport via diffusion (extracellular to periplasm), encoded by phoE [b0241] or ompN [b1377] or ompC [b2215] or ompF [b0929]. MetaNetX MNXR97840.
- Ethanolamine [extracellular space] <=> Ethanolamine [periplasm]. Ethanolamine transport via diffusion (extracellular), encoded by ompF [b0929] or ompN [b1377] or ompC [b2215] or phoE [b0241]. Rhea 32750, 32749; MetaNetX MNXR97974.
- Ethanesulfonate [extracellular space] <=> Ethanesulfonate [periplasm]. Ethanesulfonate transport via diffusion (extracellular to periplasm), encoded by ompN [b1377] or ompC [b2215] or phoE [b0241] or ompF [b0929]. MetaNetX MNXR97978.
- Ethanol [extracellular space] <=> Ethanol [periplasm]. Ethanol transport via diffusion (extracellular to periplasm), encoded by ompF [b0929] or phoE [b0241] or ompC [b2215] or ompN [b1377]. Rhea 35269, 35267; MetaNetX MNXR97980.
- D-Fructose 6-phosphate [extracellular space] <=> D-Fructose 6-phosphate [periplasm]. Fructose 6-phosphate transport via diffusion (extracellular to periplasm), encoded by ompC [b2215] or ompN [b1377] or phoE [b0241] or ompF [b0929]. MetaNetX MNXR99076.
- Fe2+ [extracellular space] <=> Fe2+ [periplasm]. Iron (II) transport via diffusion (extracellular to periplasm), encoded by ompN [b1377] or phoE [b0241] or ompF [b0929] or ompC [b2215]. Rhea 28488, 28487; MetaNetX MNXR99505.
- Formaldehyde [extracellular space] <=> Formaldehyde [periplasm]. Formaldehyde transport via diffusion (extracellular to periplasm), encoded by ompF [b0929] or ompN [b1377] or ompC [b2215] or phoE [b0241]. MetaNetX MNXR99238.
- Iron (Fe3+) [extracellular space] <=> Iron (Fe3+) [periplasm]. Iron (III) transport via diffusion (extracellular to periplasm), encoded by ompC [b2215] or ompN [b1377] or phoE [b0241] or ompF [b0929]. Rhea 34973, 34972; MetaNetX MNXR99522.
- Formate [extracellular space] <=> Formate [periplasm]. Formate transport via diffusion (extracellular to periplasm), encoded by phoE [b0241] or ompC [b2215] or ompN [b1377] or ompF [b0929]. Rhea 29681, 29680; MetaNetX MNXR99620.
- Fructoselysine [extracellular space] <=> Fructoselysine [periplasm]. Fructoselysine transporter via diffusion (extracellular), encoded by phoE [b0241] or ompC [b2215] or ompN [b1377] or ompF [b0929]. Rhea 28457, 28455; MetaNetX MNXR99657.
- D-Fructuronate [extracellular space] <=> D-Fructuronate [periplasm]. D-fructuronate transport via diffusion (extracellular), encoded by ompF [b0929] or phoE [b0241] or ompC [b2215] or ompN [b1377]. MetaNetX MNXR99659.
- D-Fructose [extracellular space] <=> D-Fructose [periplasm]. D-fructose transport via diffusion (extracellular to periplasm), encoded by phoE [b0241] or ompC [b2215] or ompN [b1377] or ompF [b0929]. MetaNetX MNXR99663.
- L-Fucose [extracellular space] <=> L-Fucose [periplasm]. L-fucose transport via diffusion (extracellular to periplasm), encoded by ompF [b0929] or ompC [b2215] or ompN [b1377] or phoE [b0241]. MetaNetX MNXR99704.
- Fumarate [extracellular space] <=> Fumarate [periplasm]. Fumarate transport via diffusion (extracellular to periplasm), encoded by ompF [b0929] or ompC [b2215] or ompN [b1377] or phoE [b0241]. MetaNetX MNXR99715.
- D-Glucose 1-phosphate [extracellular space] <=> D-Glucose 1-phosphate [periplasm]. D-glucose 1-phosphate transport via diffusion, encoded by phoE [b0241] or ompN [b1377] or ompC [b2215] or ompF [b0929]. MetaNetX MNXR99849.
- Alpha-D-Galactose 1-phosphate [extracellular space] <=> Alpha-D-Galactose 1-phosphate [periplasm]. D-galactose 1-phosphate transport via diffusion (extracellular to periplasm), encoded by phoE [b0241] or ompN [b1377] or ompC [b2215] or ompF [b0929]. MetaNetX MNXR99923.
- Beta D-Galactose [extracellular space] <=> Beta D-Galactose [periplasm]. Beta D-galactose transport via diffusion (extracellular to periplasm), encoded by ompF [b0929] or phoE [b0241] or ompC [b2215] or ompN [b1377]. MetaNetX MNXR99953.
- Sn-Glycero-3-phosphocholine [extracellular space] <=> Sn-Glycero-3-phosphocholine [periplasm]. Glycero-3-phosphocholine transport via diffusion (extracellular to periplasm), encoded by ompF [b0929] or ompC [b2215] or ompN [b1377] or phoE [b0241]. Rhea 32912, 32911; MetaNetX MNXR99874.
- L-Galactonate [extracellular space] <=> L-Galactonate [periplasm]. L-galactonate transport via diffusion (extracellular to periplasm), encoded by ompN [b1377] or ompF [b0929] or phoE [b0241] or ompC [b2215]. MetaNetX MNXR99959.
- Sn-Glycero-3-phosphoethanolamine [extracellular space] <=> Sn-Glycero-3-phosphoethanolamine [periplasm]. Glycero-3-phosphoethanolamine transport via diffusion (extracellular to periplasm), encoded by ompN [b1377] or ompF [b0929] or phoE [b0241] or ompC [b2215]. MetaNetX MNXR99884.
- D-Galactonate [extracellular space] <=> D-Galactonate [periplasm]. D-galactonate transport via diffusion (extracellular to periplasm), encoded by ompC [b2215] or ompN [b1377] or phoE [b0241] or ompF [b0929]. MetaNetX MNXR99961.
- D-Galactarate [extracellular space] <=> D-Galactarate [periplasm]. D-galactarte transport via diffusion (extracellular to periplasm), encoded by phoE [b0241] or ompC [b2215] or ompN [b1377] or ompF [b0929]. Rhea 28478, 28480; MetaNetX MNXR99963.
- Glycerophosphoglycerol [extracellular space] <=> Glycerophosphoglycerol [periplasm]. Glycerophoglycerol transport via diffusion (extracellular to periplasm), encoded by ompF [b0929] or ompN [b1377] or ompC [b2215] or phoE [b0241]. MetaNetX MNXR99886.
- Sn-Glycero-3-phospho-1-inositol [extracellular space] <=> Sn-Glycero-3-phospho-1-inositol [periplasm]. Glycero-3-phospho-1-inositol transport via diffusion (extracellular to periplasm), encoded by phoE [b0241] or ompN [b1377] or ompC [b2215] or ompF [b0929]. Rhea 32918, 32917; MetaNetX MNXR99888.
- Galactitol [extracellular space] <=> Galactitol [periplasm]. Galactitol transport via diffusion (extracellular to periplasm), encoded by phoE [b0241] or ompC [b2215] or ompN [b1377] or ompF [b0929]. Rhea 33146, 33144; MetaNetX MNXR100019.
- D-Galacturonate [extracellular space] <=> D-Galacturonate [periplasm]. D-galacturonate transport via diffusion (extracellular to periplasm), encoded by phoE [b0241] or ompC [b2215] or ompN [b1377] or ompF [b0929]. MetaNetX MNXR100021.
- Glycerophosphoserine [extracellular space] <=> Glycerophosphoserine [periplasm]. Glycerophosphserine transport via diffusion (extracellular to periplasm), encoded by ompN [b1377] or phoE [b0241] or ompC [b2215] or ompF [b0929]. MetaNetX MNXR99893.
- D-Galactose [extracellular space] <=> D-Galactose [periplasm]. D-galactose transport via diffusion (extracellular to periplasm), encoded by phoE [b0241] or ompC [b2215] or ompN [b1377] or ompF [b0929]. Rhea 34918, 34917; MetaNetX MNXR100025.
- D-Glucosamine 6-phosphate [extracellular space] <=> D-Glucosamine 6-phosphate [periplasm]. D-glucosamine 6-phosphate transport via diffusion (extracellular to periplasm), encoded by ompF [b0929] or ompC [b2215] or ompN [b1377] or phoE [b0241]. MetaNetX MNXR100031.
- D-Glucose 6-phosphate [extracellular space] <=> D-Glucose 6-phosphate [periplasm]. Glucose 6-phosphate transport via diffusion (extracellular to periplasm), encoded by ompF [b0929] or ompN [b1377] or ompC [b2215] or phoE [b0241]. MetaNetX MNXR99915.
- D-Glucosamine [extracellular space] <=> D-Glucosamine [periplasm]. D-glucosamine transport via diffusion (extracellular to periplasm), encoded by phoE [b0241] or ompC [b2215] or ompN [b1377] or ompF [b0929]. MetaNetX MNXR100035.
- Gamma-butyrobetaine [extracellular space] <=> Gamma-butyrobetaine [periplasm]. Gamma-butyrobetaine transport via diffusion (extracellular to periplasm), encoded by phoE [b0241] or ompN [b1377] or ompC [b2215] or ompF [b0929]. Rhea 32838, 32837; MetaNetX MNXR100053.
- D-Glucuronate [extracellular space] <=> D-Glucuronate [periplasm]. D-glucuronat transport via diffusion (extracellular to periplasm), encoded by ompF [b0929] or ompN [b1377] or ompC [b2215] or phoE [b0241]. MetaNetX MNXR100235.
- D-Glucose [extracellular space] <=> D-Glucose [periplasm]. Glucose transport via diffusion (extracellular to periplasm), encoded by ompC [b2215] or ompN [b1377] or phoE [b0241] or ompF [b0929]. MetaNetX MNXR100188.
- GDP [extracellular space] <=> GDP [periplasm]. GDP transport via diffusion (extracellular to periplasm), encoded by ompN [b1377] or phoE [b0241] or ompF [b0929] or ompC [b2215]. MetaNetX MNXR100096.
- L-Glutamine [extracellular space] <=> L-Glutamine [periplasm]. L-glutamine transport via diffusion (extracellular to periplasm), encoded by ompN [b1377] or ompC [b2215] or phoE [b0241] or ompF [b0929]. MetaNetX MNXR100259.
- D-Gluconate [extracellular space] <=> D-Gluconate [periplasm]. D-gluconate transport via diffusion (extracellular to periplasm), encoded by ompF [b0929] or ompN [b1377] or ompC [b2215] or phoE [b0241]. MetaNetX MNXR100210.
- D-Glucarate [extracellular space] <=> D-Glucarate [periplasm]. D-glucarate transport via diffusion (extracellular to periplasm), encoded by ompC [b2215] or ompN [b1377] or phoE [b0241] or ompF [b0929]. Rhea 28477, 28476; MetaNetX MNXR100222.
- L-Glutamate [extracellular space] <=> L-Glutamate [periplasm]. L-glutamate transport via diffusion (extracellular to periplasm), encoded by phoE [b0241] or ompC [b2215] or ompN [b1377] or ompF [b0929]. MetaNetX MNXR100301.
- D-Glucuronate 1-phosphate [extracellular space] <=> D-Glucuronate 1-phosphate [periplasm]. D-glucuronate 1-phosphate transport via diffusion (extracellular to periplasm), encoded by phoE [b0241] or ompC [b2215] or ompN [b1377] or ompF [b0929]. MetaNetX MNXR100231.
- D-Glyceraldehyde [extracellular space] <=> D-Glyceraldehyde [periplasm]. Glyceraldehyde transport via diffusion (extracellular to periplasm), encoded by ompC [b2215] or ompN [b1377] or phoE [b0241] or ompF [b0929]. MetaNetX MNXR100311.
- Glycine [extracellular space] <=> Glycine [periplasm]. Glycine transport via diffusion (extracellular to periplasm), encoded by ompC [b2215] or ompN [b1377] or phoE [b0241] or ompF [b0929]. MetaNetX MNXR100371.

Subsystem: Transport, Outer Membrane Porin